ACSL6
Organism: Homo sapiens
Identifier: Q9UKU0
Protein name: Long-chain-fatty-acid--CoA ligase 6

Regulation collected from pathway and interaction resources:
Signalling regulators without a cited paper, each activates ACSL6: PPARA, PPARG, RXRA, RXRB, RXRG [Wang]
Binding partners, no direction known: ACSL6 [HINT, Lit-BM-17; PMID 16834775, 20429931]

Intercellular roles and location: intracellular, transmembrane